# Glucocheirolin
KEGG compound C08405
Also called: 3-Methylsufonylpropyl glucosinolate

## Properties
- Formula: C11H21NO11S3
- Exact mass: 439.0277
- Mol weight: 439.49

## Classification
- Phytochemical compounds > Amino acid related compounds > Glucosinolates > Glucosinolates derived from methionine

## Cross-references
- CAS: 15592-36-6
- PubChem: 10601
- ChEBI: 5400
- KNApSAcK: C00001466
- J-GLOBAL: J317.922B
